EC 3.1.1.98: [Wnt protein] O-palmitoleoyl-L-serine hydrolase

Reaction catalysed:
- [Wnt protein]-O-(9Z)-hexadecenoyl-L-serine + H2O = [Wnt protein]-L-serine + (9Z)-hexadecenoate + H(+)
Other names: Notum
Comments:
- The enzyme removes the palmitoleate modification that is introduced to specific L-serine residues in Wnt proteins by EC 2.3.1.250.
Class: Hydrolases (EC 3.-.-.-) > Acting on ester bonds (EC 3.1.-.-) > Carboxylic ester hydrolases (EC 3.1.1.-)
Rhea reactions: [Wnt protein]-O-(9Z)-hexadecenoyl-L-serine + H2O = [Wnt protein]-L-serine + (9Z)-hexadecenoate + H(+) (RHEA:45340)

Swiss-Prot proteins (8 in 6 organisms):
- Danio rerio (Zebrafish) (Brachydanio rerio): notum1a (C5H5C4)
- Drosophila melanogaster (Fruit fly): Notum (Q9VUX3)
- Homo sapiens (Human): NOTUM (Q6P988)
- Mus musculus (Mouse): Notum (Q8R116)
- Schmidtea mediterranea (Freshwater planarian flatworm): notum (F8U830)
- Xenopus laevis (African clawed frog): notum1' (A0A0D3QS98), notum1 (A0A0D3QS99), notum2 (A0A0D3QS97)
